Organism: Homo sapiens
Source: CORUM
Purification: pull down
Reference: PMID 19671701

Subunits (4):
- CALM1 (calmodulin 1): Calmodulin-1
- KPNA1 (karyopherin subunit alpha 1): Importin subunit alpha-5
- CAMK2A (calcium/calmodulin dependent protein kinase II alpha): Calcium/calmodulin-dependent protein kinase type II subunit alpha
- ATP2A2 (ATPase sarcoplasmic/endoplasmic reticulum Ca2+ transporting 2): Sarcoplasmic/endoplasmic reticulum calcium ATPase 2

Complex: SERCA2a-alphaKAP-CaM-CaMKII complex
P62158 is obsolete. On May 10, 2017 this ID became obsolete. It can now be found as secondary accession in P0DP23, P0DP24 and P0DP25.
Synonyms: ATP2A2-KPNA1-CAMK2A-CALM1 complex
